Pyridoxal 5'-phosphate biosynthesis in Rhodococcus opacus (strain B4)

Class: Cofactor biosynthesis

Member: Pyridoxal 5'-phosphate synthase subunit PdxT, gene pdxT (ROP_68670), UniProt C1B4C5, EC 4.3.3.6, 3.5.1.2
  aldehydo-D-ribose 5-phosphate + D-glyceraldehyde 3-phosphate + L-glutamine = pyridoxal 5'-phosphate + L-glutamate + phosphate + 3 H2O + H(+) [RHEA:31507]
  L-glutamine + H2O = L-glutamate + NH4(+) [RHEA:15889]
  Evidence for the pathway: by sequence model
